Organism: Thermosynechococcus vestitus (strain NIES-2133 / IAM M-273 / BP-1)

Member: Apolipoprotein N-acyltransferase, gene lnt (tll1667), UniProt Q8DIC3, EC 2.3.1.269
  N-terminal S-1,2-diacyl-sn-glyceryl-L-cysteinyl-[lipoprotein] + a glycerophospholipid = N-acyl-S-1,2-diacyl-sn-glyceryl-L-cysteinyl-[lipoprotein] + a 2-acyl-sn-glycero-3-phospholipid + H(+) [RHEA:48228]
  Location: Cell inner membrane; Multi-pass membrane protein
  Function: Catalyzes the phospholipid dependent N-acylation of the N-terminal cysteine of apolipoprotein, the last step in lipoprotein maturation.
  Evidence for the pathway: by sequence model

Pathway: lipoprotein biosynthesis (N-acyl transfer) (protein modification) in Thermosynechococcus vestitus (strain NIES-2133 / IAM M-273 / BP-1).
